Multistatin
KEGG compound C09516

Properties
* Formula: C20H22O6
* Exact mass: 358.1416
* Mol weight: 358.38

Classification
* Phytochemical compounds > Terpenoids > Sesquiterpenoids (C15) > Pseudoguaianolide

Cross-references
* CAS: 64937-26-4
* PubChem: 11707
* ChEBI: 7024
* KNApSAcK: C00003337
* J-GLOBAL: J19.508A
